indole
Homo sapiens, Comparative Toxicogenomics Database, MeSH C030374

Indole analog binds to protein:
- MC1R, MC3R, MC4R, MC5R (PMID 11909711)

Indole results in increased expression of mRNA:
- ABCB1, CYP3A4 (PMID 33002526)

Interactions in context:
- indole promotes the reaction [NR1I2 protein binds to ABCB1 promoter] (PMID 33002526)
- NR1I2 protein promotes the reaction [indole results in increased expression of ABCB1 mRNA] (PMID 33002526)
- indole binds to and results in increased activity of AHR protein (PMID 28186253)
- indole results in increased activity of [AHR protein binds to ARNT protein] (PMID 9407059)
- NR1I2 protein promotes the reaction [indole results in increased expression of CYP3A4 mRNA] (PMID 33002526)
- indole binds to and results in increased activity of NR1I2 protein (PMID 33002526)

Effects on cell and tissue processes:
- [aristolochic acid I affects cellular metabolic process] which results in increased abundance of indole, in Kidney, Cell Line (PMID 33212167)
